Lysophosphatidic acid receptor 3
Homo sapiens, CORUM

G protein coupled receptors (GPCRs) form homo- and hetero-dimers or -oligomers, which are functionally important. Lysophosphatidic acid (LPA) and sphingosine-1-phosphate (S1P) are bioactive lysophopholipids involved in diverse biological processes. The study examined homo- and hetero-dimerization among three major LPA receptors (LPA(1-3)), three major S1P receptors (S1P(1-3)), as well as OGR1 and GPR4. LPA receptors form homo- and hetero-dimers within the LPA receptor subgroup and hetero-dimers with other receptors (S1P(1-3) and GPR4) (PMID: 17023202).

Synonyms: LPAR3 homodimer
Functions: G protein-coupled receptor signaling pathway; lysophosphatidic acid receptor activity
Cell line: HEK293 cells
Purification: beta galactosidase complementation
Reference: PMID 17023202

Subunits (1):
- LPAR3 (lysophosphatidic acid receptor 3): Lysophosphatidic acid receptor 3; 2 copies
